L-serine biosynthesis in Alkalihalobacillus alcalophilus (Bacillus alcalophilus)

Class: Amino-acid biosynthesis

Sub-pathway: L-serine from 3-phospho-D-glycerate
Step 2 of 3: Phosphoserine aminotransferase, gene serC, UniProt Q9RME2, EC 2.6.1.52
  O-phospho-L-serine + 2-oxoglutarate = 3-phosphooxypyruvate + L-glutamate [RHEA:14329]
  4-(phosphooxy)-L-threonine + 2-oxoglutarate = (R)-3-hydroxy-2-oxo-4-phosphooxybutanoate + L-glutamate [RHEA:16573]
  Cofactors: pyridoxal 5'-phosphate
  Location: Cytoplasm
